Automatic matches of the figure's words to Homo sapiens gene names (unchecked): CYBB, CYBA, AKT1, RAC1, RAC2, RAC3, RHOG, NCF2, NCF1, PIK3CA, PIK3CB, PIK3CD, PIK3CG, PIK3R3, PIK3R4, PIK3R5, PIK3R6, PIK3R1, PIK3R2, CRK, MAPK14, MAPK1, AIMP2, GRAP2, AHSA1, POLDIP2, MAPK11, MAPK12, MAPK13, SRC, FGR, FYN, YES1, AKT2, AKT3, EPHB2, MAPK3, MTOR, TUBE1

Caption: In HUVECs, 5-HT activates Src, PI3K, NOX, AKT, mTOR, ERK and p38. However, ERK and p38 pathways are not involved in 5-HT-induced angiogenesis. BJ-1108 inhibits 5-HT-induced angiogenesis by suppressing 5-HT1 receptor-activated PI3K/Akt/NOX signaling pathway.
Paper: BJ-1108, a 6-Amino-2,4,5-Trimethylpyridin-3-ol Analog, Inhibits Serotonin-Induced Angiogenesis and Tumor Growth through PI3K/NOX Pathway. Suhrid Banskota, et al. PLoS One. 2016;11(1):e0148133. PMC4732985, F6
Pathway figure: BJ-1108, a 6-Amino-2,4,5-Trimethylpyridin-3-ol Analog, Inhibits Serotonin-Induced Angiogenesis and Tumor Growth through PI3K/NOX Pathway
